MNXR118435: kaempferol 3-glucoside 6"-O-feruloyltransferase

Reaction: kaempferol 3-O-(6"-O-feruloyl)-glucoside + CoA = (E)-feruloyl-CoA + kaempferol 3-O-beta-D-glucoside + H(+)
Mass and charge balanced.
Compounds:
- kaempferol 3-O-(6"-O-feruloyl)-glucoside (MNXM114523; metacycM:CPD-14977), C31H28O14, charge 0, SMILES COC1=C(O)C=CC(/C=C/C(=O)OC[C@H]2O[C@@H](OC3=C(C4=CC=C(O)C=C4)OC4=CC(O)=CC(O)=C4C3=O)[C@H](O)[C@@H](O)[C@@H]2O)=C1
- CoA (MNXM727276; chebi:57287), C21H32N7O16P3S, charge -4, SMILES CC(C)(COP(=O)([O-])OP(=O)([O-])OC[C@H]1O[C@@H](N2C=NC3=C2N=CN=C3N)[C@H](O)[C@@H]1OP(=O)([O-])[O-])[C@@H](O)C(=O)NCCC(=O)NCCS
- (E)-feruloyl-CoA (MNXM1369395; chebi:87305), C31H40N7O19P3S, charge -4, SMILES COC1=CC(/C=C/C(=O)SCCNC(=O)CCNC(=O)[C@H](O)C(C)(C)COP(=O)([O-])OP(=O)([O-])OC[C@H]2O[C@@H](N3C=NC4=C3N=CN=C4N)[C@H](O)[C@@H]2OP(=O)([O-])[O-])=CC=C1O
- kaempferol 3-O-beta-D-glucoside (MNXM1371610; chebi:169942), C21H19O11, charge -1, SMILES O=C1C(O[C@@H]2O[C@H](CO)[C@@H](O)[C@H](O)[C@H]2O)=C(C2=CC=C(O)C=C2)OC2=C1C(O)=CC([O-])=C2
- H(+) (MNXM1; mnx:PROTON), H, charge 1, SMILES [H+]
EC numbers: 2.3.1

The same reaction in each source database:
- MetaCyc RXN-13951 (kaempferol 3-glucoside 6"-O-feruloyltransferase): kaempferol 3-O-beta-D-glucoside + feruloyl-CoA + H+ => CPD-14977 + coenzyme A
- ModelSEED rxn41592 (kaempferol 3-glucoside 6"-O-feruloyltransferase): Feruloyl-CoA + Kaempferol 3-O-glucoside = CoA + cpd35908
